Compound: GW 409544
KEGG compound C15623
Also called: GW 9544

[Properties]
Formula: C31H30N2O5
Exact mass: 510.2155
Mol weight: 510.5803

[Cross-references]
CAS: 258345-41-4
PubChem: 17396613
ChEBI: 79990
PDB-CCD: 544[PDBj]
NIKKAJI: J1.762.220J
